Organism: Escherichia coli O139:H28 (strain E24377A / ETEC)

Sub-pathway: oxaloacetate from (S)-malate (quinone route)
Step 1 of 1: Probable malate:quinone oxidoreductase, gene mqo (EcE24377A_2509), UniProt A7ZP32, EC 1.1.5.4
  (S)-malate + a quinone = a quinol + oxaloacetate [RHEA:46012]
  Cofactors: FAD
  Evidence for the pathway: by sequence model

Sub-pathway: succinate from succinyl-CoA (ligase route)
Step 1 of 1: Succinate--CoA ligase [ADP-forming] subunit beta, gene sucC (EcE24377A_0754), UniProt A7ZJA8, EC 6.2.1.5
  succinyl-CoA + ADP + phosphate => succinate + ATP + CoA [RHEA:17661]
  succinyl-CoA + GDP + phosphate => GTP + succinate + CoA [RHEA:22120]
  Cofactors: Mg(2+)
  Function: Succinyl-CoA synthetase functions in the citric acid cycle (TCA), coupling the hydrolysis of succinyl-CoA to the synthesis of either ATP or GTP and thus represents the only step of substrate-level phosphorylation in the TCA. The beta subunit provides nucleotide specificity of the enzyme and binds the substrate succinate, while the binding sites for coenzyme A and phosphate are found in the alpha subunit.
  Evidence for the pathway: by sequence model

Pathway: tricarboxylic acid cycle (carbohydrate metabolism) in Escherichia coli O139:H28 (strain E24377A / ETEC).
